Dkk2 (MGI:MGI:1890663)
GO-CAM causal activity model. Organism: Mus musculus.

Other statements:
- Dkk2 (located in extracellular region) [sequence similarity: PMID 10495270]